LINC01996 (Homo sapiens): relations recorded in Comparative Toxicogenomics Database
Gene-to-gene relations here were derived automatically, often by joining two papers through a shared chemical. They need not mean that one gene acts on the other.

LINC01996 controls expression of SMTNL2 [PMID 33656867].
LINC01996 is affected by ozone [PMID 33656867].